Type: protein
Organism: Homo sapiens

Curated causal relations that act on it:
- WDR45 (WD repeat domain phosphoinositide-interacting protein 4) up-regulates the activity of [this protein] by binding.
  Evidence (PMID 28561066; Homo sapiens, U2-OS cell): WIPI4 interacts with ATG2, AMPK and ULK1. Upon starvation and AMPK activation, WIPI4-ATG2 dissociates from AMPK and ULK1 and localizes at nascent autophagosomes, potentially supporting further autophagosome maturation.

Regulated entity: ATG2A
Identifier: Q2TAZ0
Protein name: Autophagy-related protein 2 homolog A